Phenylboronic acid + Oxygen <=> Phenol + Boric acid
KEGG reaction R07697

Equation:
Phenylboronic acid + Oxygen <=> Phenol + Boric acid

Compounds:
* Oxygen (C00007, O2)
* Phenol (C00146, C6H6O)
* Boric acid (C12486, H3BO3)
* Phenylboronic acid (C16200, C6H7BO2)

Substrate-product pairs:
* Phenol / Phenylboronic acid (RC01809)

Pathways:
* Aminobenzoate degradation (map00627)
* Microbial metabolism in diverse environments (map01120)

Enzymes:
* (EC 1.14.-.-)

Comment:
* phenylboronic acid monooxygenase
* incomplete reaction (unidentified donor)
